Gene cluster studied by experiment.
Organism: Bacteroides plebeius
Genome: NZ_DS990130.1, 72558-132837
Loci: BACPLE_RS08560-BACPLE_RS08735 (BACPLE_01667-BACPLE_01706)
Evidence: RT-PCR
PMID: 23150581

Genes in order:

BACPLE_RS08560, 1-1284 (-): transcription factor, HTH_8,DBD-SUPERFAMILY + 0037176
BACPLE_RS08570, 3772-4722 (-): CAZyme, GH16_16
BACPLE_RS08575, 4749-5957 (-): CAZyme, GH117 + GH117
BACPLE_RS08580, 5966-8521 (-): CAZyme, GH2
BACPLE_RS08585, 8560-11115 (-): CAZyme, GH2
BACPLE_RS08590, 11236-12723 (-): altronate dehydratase
BACPLE_RS08595, 12766-14208 (-): tagaturonate reductase
BACPLE_RS08600, 14238-15254 (-): zinc-binding alcohol dehydrogenase family protein
BACPLE_RS08605 (fucP), 15292-16545 (-): transporter, TC 2.A.1.7.1
BACPLE_RS08610, 16542-17465 (-): amidohydrolase
BACPLE_RS08615, 17477-18409 (-): aldo/keto reductase
BACPLE_RS08620, 18450-18833 (-): L-rhamnose mutarotase
BACPLE_RS19300, 19027-19200 (-): hypothetical protein
BACPLE_RS08625, 19263-19742 (-): hypothetical protein
BACPLE_RS08630, 19855-21426 (-): CAZyme, GH50
BACPLE_RS08635, 21447-23759 (-): CAZyme, GH105 + GH154
BACPLE_RS08640, 23847-25577 (-): hypothetical protein
BACPLE_RS08645, 25641-26153 (-): hypothetical protein
BACPLE_RS08650, 26391-26882 (-): hypothetical protein
BACPLE_RS08655, 26929-27894 (-): CAZyme, GH16_12
BACPLE_RS19305, 28296-28490 (-): hypothetical protein
BACPLE_RS08660, 28901-30211 (-): hypothetical protein
BACPLE_RS08665, 30217-32403 (-): CAZyme, GH86
BACPLE_RS08670, 32454-34277 (-): CAZyme, GH86
BACPLE_RS08675, 34373-34927 (-): hypothetical protein
BACPLE_RS08680, 34943-36667 (-): hypothetical protein
BACPLE_RS18590, 36673-38709 (-): RagB/SusD family nutrient uptake outer membrane protein
BACPLE_RS08695, 38729-41827 (-): transporter, TC 1.B.14.6.1
BACPLE_RS08700, 41960-45931 (-): transcription factor, HTH_AraC,DBD-SUPERFAMILY + 0035607
BACPLE_RS08705, 46196-47368 (-): iron-containing alcohol dehydrogenase
BACPLE_RS08710, 47393-48976 (-): sulfatase
BACPLE_RS08715, 48981-50759 (-): CAZyme, GH29
BACPLE_RS08720, 51070-51972 (+): CAZyme, GH16_14
BACPLE_RS08725, 52076-53707 (-): RagB/SusD family nutrient uptake outer membrane protein
BACPLE_RS08730, 53719-56781 (-): transporter, TC 1.B.14.6.1
BACPLE_RS08735, 57020-60280 (-): CAZyme, GH2

The entry described above is agarose degradation locus of Bacteroides plebeius (PUL0225).